Avpr1a (MGI:MGI:1859216)
GO-CAM causal activity model. Organism: Mus musculus.

Annotated activities:
- Avpr1a acts causally upstream of or within regulation of systemic arterial blood pressure by vasopressin [genetic interaction: PMID 12486173]